A KEGG ortholog group

[Functional classification]
  KEGG Orthology (KO) > Brite Hierarchies > Protein families: metabolism > Cytochrome P450
  Enzymes > 1. Oxidoreductases > 1.14  Acting on paired donors, with incorporation or reduction of molecular oxygen > 1.14.14  With reduced flavin or flavoprotein as one donor, and incorporation of one atom of oxygen into the other donor > 1.14.14.1  unspecific monooxygenase
  Cytochrome P450 > Cytochrome P450, animal type > CYP4 family

Name of this ortholog: cytochrome P450 family 4 subfamily B1
KEGG ortholog K07426
Symbol: CYP4B1
EC: 1.14.14.1

[Genes in model organisms]
  Homo sapiens (human): CYP4B1
  Mus musculus (house mouse): Cyp4b1
  Rattus norvegicus (rat): Cyp4b1
  Danio rerio (zebrafish): cyp4t8

[References]
  Nhamburo PT et al. Identification of a new P450 expressed in human lung: complete cDNA sequence, cDNA-directed expression, and chromosome mapping. Biochemistry 28:8060-6 (1989) PMID:2574990
